# PTGR2 (Prostaglandin reductase 2, Q8N8N7, 1), Homo sapiens

Lipid metabolism enzyme curated in SwissLipids (SLP:000001640). Curated reactions: 1.

1. 15-oxoprostaglandin E2 + NADPH + H(+) => 13,14-dihydro-15-oxo-prostaglandin E2 + NADP(+) (RHEA:11914)